MNXR202401: reaction in the MetaNetX namespace

Reaction: reduced [NADPH--hemoprotein reductase] + O2 + (11R)-carlactone = oxidized [NADPH--hemoprotein reductase] + (11R)-19-hydroxycarlactone + H2O
Not balanced or not checked.

The same reaction in each source database:
- Rhea 76083: (11R)-carlactone + reduced [NADPH--hemoprotein reductase] + O2 = (11R)-19-hydroxycarlactone + oxidized [NADPH--hemoprotein reductase] + H2O + H(+)
